Relations of Homo sapiens EIPR1 in Comparative Toxicogenomics Database, through Pathway Commons
Gene-to-gene relations here were derived automatically, often by joining two papers through a shared chemical. They need not mean that one gene acts on the other.

EIPR1 has its expression controlled by TP53 [PMID 15016801].
EIPR1 has its state changed by AQP7 [PMID 11972053, 32406909]; AQP9 [PMID 11972053, 19341753, 32406909]; AS3MT [PMID 28537708, 32406909]; CTSL [PMID 23968587, 32406909]; GSTO1 [PMID 16930657, 32406909]; PNP [PMID 12928150, 19248796, 32406909]; SLCO1B1 [PMID 16479312, 32406909].
EIPR1 is affected by (-)-epigallocatechin 3-gallate [PMID 22079256]; 3,3',5,5'-tetrabromobisphenol A [PMID 31675489]; 5-fluorouracil; Aflatoxin B2 alpha [PMID 30157460]; Arsenic [PMID 25304211]; FR900359 [PMID 37730182]; acrolein [PMID 32699268]; aflatoxin B1 [PMID 20106945, 30157460]; alpha-pinene [PMID 32699268]; arsenite(3-) [PMID 32406909]; benzo[a]pyrene [PMID 20064835, 20106945, 21632981, 21715664, 22316170, 26238291 and 1 more]; benzo[a]pyrene diol epoxide I [PMID 26238291]; benzo[e]pyrene [PMID 30157460]; bisphenol A [PMID 31601247, 31675489]; caffeine [PMID 35688186]; cisplatin [PMID 19561079]; gallic acid [PMID 34408198]; ivermectin [PMID 32959892]; methapyrilene [PMID 30157460]; ozone [PMID 32699268]; potassium chromate [PMID 22079256]; volatile organic compound [PMID 32699268].
EIPR1 is in a complex with G3BP1.